AMP deaminase 1 (AMPD1, UniProt P23109)

Organism: Homo sapiens
Cofactors: 4 Zinc (II) ion
EC: 3.5.4.6
Copies in the complex: 4

Function
AMP deaminase plays a critical role in energy metabolism.

Reactions catalysed
Adenosine monophosphate + Water <=> Inosinic acid + Ammonia